Relations of Homo sapiens LINC01260 in Comparative Toxicogenomics Database, through Pathway Commons

LINC01260 is affected by bisphenol A [PMID 31601247]; diuron [PMID 35967413]; fulvestrant [PMID 31601247]; rotenone [PMID 29955902].